Organisms with evidence: Desulfitobacterium hafniense Y51
Source: MetaCyc
The source copy stores no step order; order and directions below are inferred from shared metabolites.

Steps:
1. glycine betaine + a [Co(I) glycine betaine-specific corrinoid protein] + H+ => a [methyl-Co(III) glycine betaine-specific corrinoid protein] + N,N-dimethylglycine (EC 2.1.1.376)
   enzyme: glycine betaine methyltransferase [Desulfitobacterium hafniense], encoded by DSY3156
   enzyme: glycine betaine methyltransferase, encoded by mtgB
   follows step 2
2. a [methyl-Co(III) glycine betaine-specific corrinoid protein] + a tetrahydrofolate => a 5-methyltetrahydrofolate + a [Co(I) glycine betaine-specific corrinoid protein] + H+ (EC 2.1.1.378)
   enzyme: [methyl-Co(III) glycine betaine-specific corrinoid protein]:tetrahydrofolate methyltransferase [Desulfitobacterium hafniense], encoded by DSY3157

Genes (3): DSY3156, mtgB, DSY3157

This is the pathway glycine betaine degradation IV

Identifier: PWY-8108
Pathway class: Glycine Betaine Degradation
Expected taxonomic range: Bacteria
